Regulon: XylR regulon
Species: Clostridium acetobutylicum ATCC 824
Database: RegPrecise 3
Biological process: Xylose utilization
Effector: Xylose
Regulator family: ROK
Regulator locus tag: CAC3673
Regulog: XylR - Clostridia-1
Regulator type: Transcription factor
Regulation mode: repressor
Size: 6 genes in 4 operons
Method: comparative genomics reconstruction; positions are relative to the first gene's start codon

Regulated operons:
Operon CAC2611-xylA-II
  Site: ACTTATTAAACAAACTTTAAAAACA at -109 (score 7.1)
  CAC2611: hypothetical protein
  xylA-II (CAC2610): novel Xylose isomerase (EC 5.3.1.5)
Operon xylB
  Site: ACTTATTAAAGGATATTTAAAAAGT at -50 (score 7.2)
  xylB (CAC2612): Xylulose kinase (EC 2.7.1.17)
Operon xynT-xynB
  Sites: ACTTTTTAAAGTGCTTTTTAAAAGT at -96 (score 7.1); GCTTTTTAAAAGTTATTGAAAAAGT at -84 (score 5.6)
  xynT (CAC3451): Xyloside transporter XynT
  xynB (CAC3452): Beta-xylosidase (EC 3.2.1.37)
Operon xylR
  Site: ACTTTATAAAACAACTTTATAAAGG at -97 (score 6.8)
  xylR (CAC3673): Xylose repressor XylR, ROK family
